IGF signalling
Organism: Mus musculus
Source: CellChatDB v2

Ligand -> receptor pairs (+ joins subunits):
1. Igf1 -> Igf1r (secreted signaling; PMID 14604834)
2. Igf2 -> Igf1r (secreted signaling; PMID 14604834)
3. Igf2 -> Igf2r (secreted signaling; PMID 14604834)
4. Igf1 -> Itgav+Itgb3 (secreted signaling; PMID 28190785, 28873464)
5. Igf1 -> Itga6+Itgb4 (secreted signaling; PMID 28190785, 28873464)
6. Igf2 -> Itgav+Itgb3 (secreted signaling; PMID 28190785, 28873464)
7. Igf2 -> Itga6+Itgb4 (secreted signaling; PMID 28190785, 28873464)
8. Igfl3 -> Igflr1 (secreted signaling; PMID 21454693)

Soluble antagonists: Igfbp1, Igfbp2, Igfbp3, Igfbp4, Igfbp5, Igfbp6
Ligand-side genes: Igf1 (Insulin-like growth factor 1); Igf2 (Insulin-like growth factor 2); Igfl3
Receptor genes: Igf1r (Insulin-like growth factor 1 receptor); Igf2r (Cation-independent mannose-6-phosphate receptor); Igflr1 (IGF-like family receptor 1); Itga6 (Integrin alpha-6); Itgav (Integrin alpha-V); Itgb3 (Integrin beta-3); Itgb4 (Integrin beta-4)